# (Gal)1 (GlcNAc)4 (Man)3
KEGG glycan G00562

Properties:
- Mass: 1479.4
- Composition: (Gal)1 (GlcNAc)4 (Man)3

Cross-references:
- CCSD
- :
- 1486
- 6290
- 6302
- 6304
- 6306
- 6308
- 6309
- 6310
- 6311
- 6312
- 6313
- 6316
- 18509
- 20590
- 25346
- 28841
- 32296
- 37133
- 37703
- 40517
- GlyTouCan:
- G44754DF
- JCGGDB:
- JCGG-STR008145

References:
- Yamashita K et al. Characteristics of asparagine-linked sugar chains of sphingolipid activator protein 1 purified from normal human liver and GM1 gangliosidosis (type 1) liver. Biochemistry 29:3030-9 (1990) PMID:2110822
